Reaction: CDP-glycerol + N-Acetyl-beta-D-mannosaminyl-(1->4)-N-acetyl-alpha-D-glucosaminyl-diphospho-ditrans,octacis-undecaprenol <=> CMP + 4-O-[(2R)-1-Glycerophospho]-N-acetyl-beta-D-mannosaminyl-(1->4)-N-acetyl-alpha-D-glucosaminyl-diphospho-ditrans,octacis-undecaprenol
KEGG reaction R12860

[Equation]
CDP-glycerol + N-Acetyl-beta-D-mannosaminyl-(1->4)-N-acetyl-alpha-D-glucosaminyl-diphospho-ditrans,octacis-undecaprenol <=> CMP + 4-O-[(2R)-1-Glycerophospho]-N-acetyl-beta-D-mannosaminyl-(1->4)-N-acetyl-alpha-D-glucosaminyl-diphospho-ditrans,octacis-undecaprenol

[Compounds]
* CMP (C00055, C9H14N3O8P)
* CDP-glycerol (C00513, C12H21N3O13P2)

[Pathways]
* Teichoic acid biosynthesis (map00552)

[Enzymes]
* teichoic acid glycerol-phosphate primase (EC 2.7.8.44)

[Orthologs]
* teichoic acid glycerol-phosphate primase (tagB, tarB, K21285)

[Comment]
* Same as: R11558
